A KEGG ortholog group

Pathways:
  Plant hormone signal transduction (map04075)

Name of this ortholog: cyclin D3, plant
KEGG ortholog K14505
Symbol: CYCD3

Genes in model organisms:
  Arabidopsis thaliana (thale cress): CYCD3;3, CYCD3;1, CYCD3;2
  Oryza sativa japonica (Japanese rice): CYCD3-2

References:
  Hu Y et al. Promotive effect of brassinosteroids on cell division involves a distinct CycD3-induction pathway in Arabidopsis. Plant J 24:693-701 (2000) doi:10.1046/j.1365-313x.2000.00915.x
  Soni R et al. A family of cyclin D homologs from plants differentially controlled by growth regulators and containing the conserved retinoblastoma protein interaction motif. Plant Cell 7:85-103 (1995) PMID:7696881
